myricetin gentiobioside biosynthesis (MetaCyc pathway; reactions matched in BKMS-react)

1. UDP-glucose + myricetin = UDP + myricetin-3-O-beta-D-glucoside
   enzyme: anthocyanidin 3-O-glucosyltransferase (EC 2.4.1.115); NDP-glycosyltransferase (EC 2.4.1.384) [Bacillus subtilis subsp. subtilis str. 168 yjiC]; flavonol 3-O-glucosyltransferase (EC 2.4.1.91) [Arabidopsis thaliana UGT71B1, UGT71C1, UGT71C4, UGT71D1, UGT73B3, UGT73B4, UGT73B5, UGT78D2, UGT76E12, UGT89B1]
   note: natural substrates
   ids: MetaCyc RXN-13822; BRENDA BS374854
2. UDP-alpha-D-glucose + myricetin 3-O-beta-D-glucoside = myricetin 3-O-gentiobioside + UDP + H+
   enzyme:  (EC 2.4.1)
   note: natural substrates
   ids: MetaCyc RXN-13823
Gene names in square brackets are Swiss-Prot proteins with that EC number.